Pathway figure: Canonical WNT/Beta-catenin pathway
Paper: Riluzole: a therapeutic strategy in Alzheimer’s disease by targeting the WNT/β-catenin pathway. Alexandre Vallée, et al. Aging (Albany NY). 2020 Feb 15;12(3):3095-3113. PMC7041777, Figure 1

Caption: The canonical WNT/β-catenin pathway. Inactivated WNT: Under physiologic circumstances, the cytoplasmic β-catenin is linked to its destruction complex, consisting of APC, AXIN and GSK-3β. β-catenin is phosphorylated by GSK-3β. Thus, phosphorylated β-catenin is destroyed into the proteasome. Then, cytoplasmic level of β-catenin is kept low in the non-presence of WNT ligands. If β-catenin is not accumulated in the nucleus, the TCF/LEF complex does not stimulate the target genes. DKK1 inhibits the WNT/β-catenin pathway through the bind to WNT ligands or LRP5/6. Activated WNT: When WNT ligands activate both FZD and LRP5/6, DSH is stimulated and phosphorylated by FZD. Phosphorylated DSH in turn activates AXIN, which comes off β-catenin destruction complex. Thus, β-catenin escapes from phosphorylation and then accumulates in the cytoplasm. The accumulated cytosolic β-catenin moves into the nucleus, where it interacts with TCF/LEF and stimulates the transcription of target genes.
